EC 3.2.1.52: beta-N-acetylhexosaminidase (BRENDA) (part 9 of 23)
Reaction: hydrolysis of terminal non-reducing N-acetyl-D-hexosamine residues in N-acetyl-beta-D-hexosaminides

Inhibitors (-) (continued):
- Cu2+ (0.5 mM, significant inhibition); Carica papaya [Chen 2011]
- Cu2+ (1 mM, 91% inhibition of isoenzyme I, 22% inhibition of isoenzyme II); Capsicum annuum [Jagadeesh 2002]
- Cu2+ (1 mM, about 50% inhibition); Trichomonas vaginalis [Sanon 2001]
- Cu2+ (100 mM); Aspergillus niger [Jones 1980]
- Cu2+ (94% residual activity at 1 mM); Streptomyces alfalfae [Lv 2019]
- Cu2+ (about 70% inhibition of isoform Am2301 at 2 mM, about 30% inhibition of isoform Am2446 at 2 mM); Akkermansia muciniphila [Wang 2018]
- Cu2+ (about 87% residual activity at 10 mM); Palaemon carinicauda [Sun 2018]
- Cu2+ (all 4 isozymes); Pisum sativum [Harley 1987]
- Cu2+ (complete inhibition at 1-50 mM); Lactococcus lactis [Nguyen 2012]
- Cu2+ (isoenzyme I; isoenzyme II); Solanum lycopersicum [Jagadeesh 2006]
- Cu2+ (minor isozyme: 19% of activity remains with 10 mM, major isozyme: 47% of activity remains with 10 mM); Dictyostelium discoideum [Dimond 1974]
- Cu2+ (only in presence of ascorbate); Homo sapiens [Verpoorte 1974]
- Cu2+ (strong inhibition at 5 mM); Paenibacillus sp. TS12 [Sumida 2009]
- Cu2+ (with 10 mM 47% of activity remains); Halocynthia roretzi [Uda 1983]
- Cu2+ (with 10 mM 78% of activity remains); Canavalia ensiformis [Li 1970]
- Cu2+ about 80% residual activity at 1 mM; Nilaparvata lugens [Zhang 2017]
- CuCl2 (5 mM, 37% inhibition); Zea mays [Oikawa 2003]
- CuSO4 (1 mM, 36% inhibition); Trichoderma harzianum [Lisboa De Marco 2004]
- CuSO4 (1-10 mM final concentration); Trichomonas vaginalis [Sanon 2005]
- CuSO4 (10 mM, 75% inhibition); Oryza sativa [Jin 2002]
- D-fructose (3 mM, 26% inhibition); Palythoa caribaeorum [Souza 2008]
- D-mannose (3 mM, 19% inhibition); Palythoa caribaeorum [Souza 2008]
- D-mannose (75% inhibition with 100 mM); Helicella ericetorum [Calvo 1978]
- D-mannose (concentration of 10 mM causes 33% inhibition); Geobacillus stearothermophilus [Sakai 1994]
- D-mannose (with 10 mM 30% inhibition); Sus scrofa [Garcia-Alonso 1990]
- diethyl dicarbonate (with 30 mM 1.1% of activity remains); Brassica oleracea [Chang 1998]
- dioxane (reversible inactivation, mixed-type inhibition, half-maximal inhibition at 0.68%); Scylla serrata [Xie 2009a]
- dithioerythritol (concentration of 2.5 mM decreases activity of the 3 enzyme forms in colonic mucosa by 20% at pH 4.2 and by 25% at pH 7.0, similar results with the 2 forms from colon tumors); Rattus norvegicus [Mian 1979]
- dsRNA (mediates transcript depletion. Knockdown of transcripts results in phenotypes similar to those of NAG1 dsRNA-treated insects, but the effects are somewhat variable and less severe; mediates transcript depletion. Knockdown of transcripts results in phenotypes similar to those of NAG1 dsRNA-treated insects, but the effects are somewhat variable and less severe; mediates transcript depletion. Knockdown of transcripts results in phenotypes similar to those of NAG1 dsRNA-treated insects, but the effects are somewhat variable and less severe; mediates transcript depletion, NAG1 dsRNA is most effective in interrupting all three types of molts: larval-larval, larval-pupal, and pupal-adult, treated insects die after failing to completely shed their old cuticles); Tribolium castaneum [Hogenkamp 2008]
- E-64 about 70% residual activity at 1 mM; Nilaparvata lugens [Zhang 2017]
- EDTA (91% residual activity at 1 mM); Streptomyces alfalfae [Lv 2019]
- EDTA (about 40% inhibition of isoform Am2301 at 2 mM, isoform Am2446 is not inhibited by EDTA); Akkermansia muciniphila [Wang 2018]
- EDTA (concentration of 1 mM causes 40% inhibition); Turbatrix aceti [Bedi 1984]
- EDTA (with 50 mM 54% inhibition); Bos taurus [Sarber 1978]
- elinafide; Homo sapiens [Tropak 2007b]
- erythritol (64.4% relative inhibition, three concentrations of 10, 50, and 100 mM tested); Phlebotomus papatasi [Jacobson 2007]
- ethyl 3-(N-[[(4-chlorophenyl)amino]carbonyl]-S-methylsulfinimidoyl)-6,7-dihydro-2-benzothiophene-1-carboxylate; Homo sapiens [Tropak 2007a]
- ethyl 5-[[3-(trifluoromethyl)phenyl]amino]pyrazolo[1,5-a]quinazoline-3-carboxylate; Homo sapiens [Tropak 2007a]
- Fe2+; Bos taurus [Verpoorte 1972]
- Fe2+ (1 mM reduces activity by 59%); Prunus serotina [Poulton 1985]
- Fe2+ (2 mM causes 30-35% loss of activity of beta-NAHA-IA, 10 mM causes 30-35% loss of activity of beta-NAHA-IB); Pisum sativum [Harley 1987]
- Fe2+ (72% residual activity at 1 mM); Streptomyces alfalfae [Lv 2019]
- Fe2+ (both hexosaminidase activities of forms II, III and IV inhibited); Trigonella foenum-graecum [Bouquelet 1978]
- Fe2+ (concentration of 2 mM causes 7.8% inhibition); Mizuhopecten yessoensis [Sakai 1993]
- Fe2+ (with 0.2 mM 28% of activity remains, citrate buffer, not inhibitory in succinate or acetate buffer); Homo sapiens [Verpoorte 1974]
- Fe2+ (with 7 mM 16% of activity remains); Styela plicata [Shigeta 1982]
- Fe2+ about 30% residual activity at 1 mM; Nilaparvata lugens [Zhang 2017]
- Fe3+; Bos taurus [Verpoorte 1972]
- Fe3+ (65% inhibition at 1 mM, complete at 50 mM); Lactococcus lactis [Nguyen 2012]
- Fe3+ (about 60% inhibition of isoform Am2446 at 2 mM, about 15% inhibition of isoform Am2301 at 2 mM); Akkermansia muciniphila [Wang 2018]
- Fe3+ (concentration of 1 mM causes 70-80% inhibition); Turbatrix aceti [Bedi 1984]
- Fe3+ (concentration of 10 mM reduces activity by 23%); Prunus serotina [Poulton 1985]
- Fe3+ (concentration of 10 mM results in 85% inhibition); Helicella ericetorum [Calvo 1978]
- Fe3+ (concentration of 2 mM causes 53.1% inhibition); Mizuhopecten yessoensis [Sakai 1993]
- Fe3+ (glucosaminidase-activity of forms II, III and IV are depressed, galactosaminidase-activity of forms III and IV are inhibited); Trigonella foenum-graecum [Bouquelet 1978]
- Fe3+ (with 10 mM 5% of activity remains); Canavalia ensiformis [Li 1970]
- Fe3+ about 55% residual activity at 1 mM; Nilaparvata lugens [Zhang 2017]
- FeCl3 (1 mM, complete inhibition); Trichoderma harzianum [Lisboa De Marco 2004]
- FeCl3 (5 mM, 90% inhibition); Zea mays [Oikawa 2003]
- fructose (concentration of 10 mM causes 38% inhibition); Geobacillus stearothermophilus [Sakai 1994]
- fucoidan (0.025 mg/ml, 19% inhibition); Palythoa caribaeorum [Souza 2008]
- fucoidan (88% inhibition at 3 mM); Sotalia fluviatilis [Gomes Junior 2010]
- Gal-NAG-thiazoline; Homo sapiens [Alteen 2016]
- galactonolactone; Bos taurus [Khar 1977]
- galactosamine; Bos taurus [Khar 1977]
- galactosamine (competitive inhibitor, less potent than glucosamine); Glycine max [Gers-Barlag 1988]
- galactosamine (inhibits N-acetylhexosaminidase); Bos taurus, Rattus norvegicus [Frohwein 1967]
- galactosamine (with 10 mM 84.0% of activity remains); Streptomyces sp. [Iwamoto 1987]
- galactosamine (with 30 mM 84.3-89.3% of liver enzyme type A and 79.6-87.8% of liver enzyme type B remains); Homo sapiens [Potier 1979]
- galactose (concentration of 10 mM causes 15% inhibition); Geobacillus stearothermophilus [Sakai 1994]
- galactose (very poor); Glycine max [Gers-Barlag 1988]
- GalNAc-isofagomine; Homo sapiens [Mark 2003]
- GlcNAc; Homo sapiens [Macauley 2005]
- GlcNAc (exochitinase); Aspergillus sp. [Rattanakit 2007]
- gluconolactone; Bos taurus [Khar 1977]
- glucosamine; Bos taurus [Khar 1977]
- glucosamine (1 mM, 22% inhibition); Oryza sativa [Jin 2002]
- glucosamine (competitive inhibitor, more potent than galactosamine); Glycine max [Gers-Barlag 1988]
- glucosamine (inhibits N-acetylhexosaminidase); Bos taurus, Rattus norvegicus [Frohwein 1967]
- glucosamine (with 10 mM 29.3% of activity remains); Streptomyces sp. [Iwamoto 1987]
- glucosamine (with 30 mM 72.2-76.3% of liver enzyme type A and 65.7-73.3% of liver enzyme type B remains); Homo sapiens [Potier 1979]
- Glucosamine-HCl; Cupiennius salei [Mommsen 1980]
- glucose (1 mM, 35% inhibition); Trichoderma harzianum [Lisboa De Marco 2004]
- glucose (concentration of 10 mM causes 30% inhibition); Geobacillus stearothermophilus [Sakai 1994]
- glucose (very poor); Glycine max [Gers-Barlag 1988]
- Hg2+; Triticum aestivum, Bipolaris sorokiniana, Geobacillus stearothermophilus, Bos taurus, Palaemon carinicauda [Barber 1989, Geimba 1998, Sakai 1994, Khar 1977, Verpoorte 1972, Sun 2018]
- Hg2+ (0.01 mM, 19% inhibition, 2 mM cause 97% inhibition); Bacillus sp. (in: Bacteria) [Berkeley 1973]
- Hg2+ (0.05 and 0.1 mM cause 45 and 70% inhibition); Oryctolagus cuniculus [Farooqui 1980]
- Hg2+ (0.05 mM results in significant inhibition); Penicillium oxalicum [Yamamoto 1985]
- Hg2+ (0.25 mM, significant inhibition); Carica papaya [Chen 2011]
- Hg2+ (1 mM reduces activity by 89%); Prunus serotina [Poulton 1985]
- Hg2+ (1 mM, 97% inhibition of isoenzyme I, 95% inhibition of isoenzyme II); Capsicum annuum [Jagadeesh 2002]
- Hg2+ (1 mM, about 50% inhibition); Trichomonas vaginalis [Sanon 2001]
- Hg2+ (10 mM, 33% loss of activity); Aeromonas sp. [Lien 2007]
- Hg2+ (100 mM); Aspergillus niger [Jones 1980]
- Hg2+ (37% inhibition with 0.01 mM, complete inhibition with 2 mM); Tremella fuciformis [Sone 1978]
- Hg2+ (5% residual activity at 1 mM); Streptomyces alfalfae [Lv 2019]
- Hg2+ (Ex 1, Ex 2 and alimentary canal enzyme); Bombyx mori [Koga 1987]
- Hg2+ (added with substrate: with 0.0025 mM 45% of activity remains, enzyme incubated before addition of substrate: with 0.0025 mM 25% of activity remains); Homo sapiens [Verpoorte 1974]
- Hg2+ (all 4 forms); Trigonella foenum-graecum [Bouquelet 1978]
- Hg2+ (all 4 isozymes, at 1 mM); Pisum sativum [Harley 1987]
- Hg2+ (complete inactivation with 0.1 mM); Canavalia ensiformis [Li 1970]
- Hg2+ (completely inactivates all 3 enzyme forms in colonic mucosa); Rattus norvegicus [Mian 1979]
- Hg2+ (concentration of 0.1 mM results in total loss of activity); Halocynthia roretzi [Uda 1983]
- Hg2+ (concentration of 1 mM causes complete inhibition); Turbatrix aceti [Bedi 1984]
- Hg2+ (concentration of 10 mM causes 39% inhibition); Penaeus japonicus [Koga 1996]
- Hg2+ (concentration of 10 mM results in 97% inhibition); Helicella ericetorum [Calvo 1978]
- Hg2+ (concentration of 2 mM causes 98.9% inhibition); Mizuhopecten yessoensis [Sakai 1993]
- Hg2+ (concentration of 7 mM results in total loss of activity); Styela plicata [Shigeta 1982]
- Hg2+ (isoenzyme I; isoenzyme II); Solanum lycopersicum [Jagadeesh 2006]
- Hg2+ (low molecular weight form EII, at 0.25 mM); Mucor fragilis [Yamamoto 1986]
- Hg2+ (minor isozyme: 5% of activity remains with 0.01 mM, major isozyme: 53% of activity remains with 0.01 mM); Dictyostelium discoideum [Dimond 1974]
- Hg2+ (slight inhibition at 10 mM); Trametes cinnabarina [Ohtakara 1988, Ohtakara 1981]
- Hg2+ (strong inhibition at 5 mM); Paenibacillus sp. TS12 [Sumida 2009]
- Hg2+ (with 0.03 mM 7.1% of activity remains); Bombyx mori [Koga 1986]
- Hg2+ (with 0.75 M 6% of activity remains); Homo sapiens [Den Tandt 1991]
- Hg2+ (with 1 mM 13% of activity remains); Rhipicephalus microplus [Del Pino 1999]
- Hg2+ (with 1 mM 50% of activity remains, with 5 mM 10% of activity remains); Vibrio furnissii [Keyhani 1996]
- Hg2+ (with 1 mM 84% of N-acetylgalactosaminidase and 90% of N-acetylglucosaminidase activity remains); Trichoderma harzianum [Koga 1991]
- Hg2+ (with 2 mM hydrolysis of p-nitrophenyl-beta-2-acetamido-2-deoxy-D-glucopyranoside is reduced to 24%, hydrolysis of p-nitrophenyl-beta-2-acetamido-2-deoxy-D-galactopyranoside to 20%); Acremonium persicinum [Eriquez 1979]
- HgCl2 (0.1 mM, complete inhibition); Oryza sativa [Jin 2002]
- HgCl2 (1 mM final concentration); Trichomonas vaginalis [Sanon 2005]
- HgCl2 (1 mM, complete inhibition); Palythoa caribaeorum [Souza 2008]
- HgCl2 (5 mM, 96% inhibition); Zea mays [Oikawa 2003]
- HgCl2 (70% inhibition at 1 mM); Sotalia fluviatilis [Gomes Junior 2010]
- high ionic strength (above 0.1 no cleavage of GM2); Mugil cephalus [DeGaspari 1988]
- iminocyclitol; Homo sapiens [Shen 2018]
- iodoacetamide; Bos taurus [Khar 1977]
- iodoacetamide (1 mM, 16% inhibition); Oryza sativa, Palythoa caribaeorum [Jin 2002, Souza 2008]
- K+ (slight inhibition at 5 mM); Paenibacillus sp. TS12 [Sumida 2009]
- KCl (with 1 mM 80% of activity remains, with 2 mM 50% of activity remains); Vibrio furnissii [Keyhani 1996]
- lactose; Vibrio furnissii, Aspergillus versicolor [Keyhani 1996, Bojarova 2019]
- lactose (3 mM, 20% inhibition); Palythoa caribaeorum [Souza 2008]
- lactose (concentration of 10 mM causes 25% inhibition); Geobacillus stearothermophilus [Sakai 1994]
- leupeptin about 90% residual activity at 1 mM; Nilaparvata lugens [Zhang 2017]
- LOGNAc (i.e. 2-acetamido-2-deoxy-D-gluconhydroximo-1,5-lactone); Ostrinia furnacalis [Chen 2018]
- maltose; Vibrio furnissii [Keyhani 1996]
- maltose (3 mM, 33% inhibition); Palythoa caribaeorum [Souza 2008]
- mannosamine; Rattus norvegicus [Mian 1979]
- mannosamine (with 10 mM 80% inhibition); Sus scrofa [Garcia-Alonso 1990]
- methyl-alpha-D-mannoside (concentration of 10 mM causes 25% inhibition); Sus scrofa [Garcia-Alonso 1990]
- Mg2+; Bacillus sp. (in: Bacteria) [Berkeley 1973]
- Mg2+ (0.5 M causes 78% inhibition, 1 M causes 82% inhibition, 2 M and more cause 100% inhibition); Bacillus sp. (in: Bacteria) [Ortiz 1972]
- Mg2+ (1 mM, 33% inhibition of isoenzyme II, slight activation of isoenzyme I); Capsicum annuum [Jagadeesh 2002]
- Mg2+ (10 mM, 9% loss of activity); Aeromonas sp. [Lien 2007]
- Mg2+ (slight inhibition at 5 mM); Paenibacillus sp. TS12 [Sumida 2009]
- Mg2+ (slightly inhibitory at 1-50 mM); Lactococcus lactis [Nguyen 2012]
- Mg2+ (with 0.03 mM 71.4% of activity remains); Bombyx mori [Koga 1986]
- Mg2+ (with 10 mM 85% of activity remains); Canavalia ensiformis [Li 1970]
- Mg2+ about 85% residual activity at 1 mM; Nilaparvata lugens [Zhang 2017]
- MgCl2 (1 mM, 13% inhibition); Stachybotrys elegans [Taylor 2002]
- MgSO4 (10 mM, 22% inhibition); Oryza sativa [Jin 2002]
- Mn2+ (10 mM, 31% loss of activity); Aeromonas sp. [Lien 2007]
- Mn2+ (85% inhibition at 1-50 mM); Lactococcus lactis [Nguyen 2012]
- Mn2+ (slight inhibition); Geobacillus stearothermophilus [Sakai 1994]
- Mn2+ (with 10 mM 82% of activity remains); Canavalia ensiformis [Li 1970]
- Mn2+ about 85% residual activity at 1 mM; Nilaparvata lugens [Zhang 2017]
- MnCl2 (1 mM, complete inhibition); Trichoderma harzianum [Lisboa De Marco 2004]
- Monoiodoacetic acid (with 1 mM 73% of activity remains); Styela plicata [Shigeta 1982]
- N,N,N,N-tetraacetylchitotetraose (inhibits hydrolysis of p-nitrophenyl-beta-2-acetamido-2-deoxy-D-galactopyranoside stronger than hydrolysis of p-nitrophenyl-beta-2-acetamido-2-deoxy-D-glucopyranoside); Trametes cinnabarina [Ohtakara 1988]
- N,N,N,N-tetraacetylchitotetraose (inhibits hydrolysis of p-nitrophenyl-beta-2-acetamido-2-deoxy-D-galactopyranoside stronger than hydrolysis of p-nitrophenyl-beta-2-acetamido-2-deoxy-D-glucopyranoside; with 1 mM 45% of N-glucosaminidase- but only 16% of N-galactosaminidase-activity remains); Trametes cinnabarina [Ohtakara 1981]
- N,N,N-triacetylchitotriose (inhibits hydrolysis of p-nitrophenyl-beta-2-acetamido-2-deoxy-D-galactopyranoside stronger than hydrolysis of p-nitrophenyl-beta-2-acetamido-2-deoxy-D-glucopyranoside); Trametes cinnabarina [Ohtakara 1988]
- N,N,N-triacetylchitotriose (inhibits hydrolysis of p-nitrophenyl-beta-2-acetamido-2-deoxy-D-galactopyranoside stronger than hydrolysis of p-nitrophenyl-beta-2-acetamido-2-deoxy-D-glucopyranoside; with 1 mM 45% of N-glucosaminidase- but only 19% of N-galactosaminidase-activity remains); Trametes cinnabarina [Ohtakara 1981]
- N,N-diacetylchitobiose; Cupiennius salei [Mommsen 1980]
- N,N-diacetylchitobiose (inhibits hydrolysis of p-nitrophenyl-beta-2-acetamido-2-deoxy-D-galactopyranoside stronger than hydrolysis of p-nitrophenyl-beta-2-acetamido-2-deoxy-D-glucopyranoside); Trametes cinnabarina [Ohtakara 1988]
- N,N-diacetylchitobiose (inhibits hydrolysis of p-nitrophenyl-beta-2-acetamido-2-deoxy-D-galactopyranoside stronger than hydrolysis of p-nitrophenyl-beta-2-acetamido-2-deoxy-D-glucopyranoside; with 1 mM 54% of N-glucosaminidase- but only 23% of N-galactosaminidase-activity remains); Trametes cinnabarina [Ohtakara 1981]
- N,N-diacetylchitobiose (with 0.1 mM 81% and with 2 mM 32% of activity remains); Phycomyces blakesleeanus [Cohen 1986]
- N-((1-(2-((2-acetamido-2-deoxy-beta-D-glucopyranosyl)amino)-2-oxoethyl)-1H-1,2,3-triazol-4-yl)methyl)benzamide (13.1% inhibition at 0.1 mM); Homo sapiens [Dong 2019]
- N-((1-(2-((2-acetamido-2-deoxy-beta-D-glucopyranosyl)amino)-2-oxoethyl)-1H-1,2,3-triazol-4-yl)methyl)benzamide (29.2% inhibition at 0.1 mM); Ostrinia furnacalis [Dong 2019]
- N-((1-(2-((2-acetamido-2-deoxy-beta-D-glucopyranosyl)amino)-2-oxoethyl)-1H-1,2,3-triazol-4-yl)methyl)picolinamide (22.6% inhibition at 0.1 mM); Ostrinia furnacalis [Dong 2019]
- N-((1-(2-((2-acetamido-2-deoxy-beta-D-glucopyranosyl)amino)-2-oxoethyl)-1H-1,2,3-triazol-4-yl)methyl)picolinamide (6.6% inhibition at 0.1 mM); Homo sapiens [Dong 2019]
- N-((3S,4R,5S)-1-(7-(bis(4-methoxybenzyl)amino)heptyl)-4,5-dihydroxy-5-(hydroxymethyl)piperidin-3-yl)acetamide; Homo sapiens [Ho 2010]
- N-((3S,4R,5S)-4,5-dihydroxy-5-(hydroxymethyl)-1-(7-(4-methoxybenzylamino)heptyl)piperidin-3-yl)acetamide; Homo sapiens [Ho 2010]
- N-(1,3-dioxo-1H-benzo[de]isoquinolin-2(3H)-yl)-2-[(2-acetamido-beta-D-glucopyranosyl)thio]acetamide (24.9% inhibition at 0.1 mM); Ostrinia furnacalis [Chen 2018]
- N-(3,5-dichlorophenyl)-2-[[4-(3,4-dimethylthieno[2,3-b]thien-2-yl)pyrimidin-2-yl]thio]acetamide; Homo sapiens [Tropak 2007a]
- N-(3R,4S,5R,6R,7S)-(3,5,6-trihydroxy-7-hydroxymethyl-azepan-4-yl)-acetamide (40% inhibition at 1 mM); Bos taurus [Li 2009]
- N-(3R,4S,5R,6R,7S)-(3,5,6-trihydroxy-7-hydroxymethyl-azepan-4-yl)-acetamide (91% inhibition at 1 mM); Canavalia sp. [Li 2009]
- N-(7-((3S,4R,5S)-5-acetamido-3,4-dihydroxy-3-(hydroxymethyl)piperidin-1-yl)heptyl)-5-(2-oxohexahydro-1H-thieno[3,4-d]imidazol-4-yl)pentanamide; Homo sapiens [Ho 2010]
- N-[(1S,2R,5R,6R)-2-amino-5,6-dihydroxy-4-(hydroxymethyl)-cyclohex-3-en-1-yl]acetamide hydrochloride (1-acetamido derivative of 6-epi-valienamine, route enabling synthesis described); Bacteroides thetaiotaomicron, Homo sapiens [Scaffidi 2007]
- N-[(3S,4R,5R,6S)-4,5,6-trihydroxyazepan-3-yl]acetamide; Bos taurus [Li 2009]
- N-[(3S,4R,5R,6S)-4,5,6-trihydroxyazepan-3-yl]acetamide (99% inhibition at 1 mM); Canavalia sp. [Li 2009]
- N-[1(7-amino-heptyl)]-2-acetamido-1,2,5-trideoxy-1,5-imino-D-glucitol (competitive inhibitor); Homo sapiens [Ho 2010]
- N-[1(7-azido-heptyl)]-2-acetamido-1,2,5-trideoxy-1,5-imino-D-glucitol; Homo sapiens [Ho 2010]
- N-[2-(1,3-dioxo-1H-benzo[de]isoquinolin-2(3H)-yl)ethyl]-2-[(2-acetamido-beta-D-glucopyranosyl) thio]acetamide (18.4% inhibition at 0.1 mM); Ostrinia furnacalis [Chen 2018]
- N-[2-(1,3-dioxo-1H-benzo[de]isoquinolin-2(3H)-yl)ethyl]-2-[(2-acetamido-beta-D-glucopyranosyl)thio]acetamide (18.4% inhibition at 0.1 mM); Ostrinia furnacalis [Chen 2018]
- N-[2-(1,3-dioxo-1H-benzo[de]isoquinolin-2(3H)-yl)ethyl]-3-[(2-acetamido-beta-D-glucopyranosyl)thio]propanamide (25.8% inhibition at 0.1 mM); Ostrinia furnacalis [Chen 2018]
- N-[3-(1,3-dioxo-1H-benzo[de]isoquinolin-2(3H)-yl)propyl]-2-[(2-acetamido-beta-D-glucopyranosyl)thio]acetamide (29.2% inhibition at 0.1 mM); Ostrinia furnacalis [Chen 2018]
- N-[3-(1,3-dioxo-1H-benzo[de]isoquinolin-2(3H)-yl)propyl]-3-[(2-acetamido-beta-D-glucopyranosyl)thio]propanamide (25.3% inhibition at 0.1 mM); Ostrinia furnacalis [Chen 2018]
- N-[4-(1,3-dioxo-1H-benzo[de]isoquinolin-2(3H)-yl)butyl]-2-[(2-acetamido-beta-D-glucopyranosyl)thio]acetamide (29.1% inhibition at 0.1 mM); Ostrinia furnacalis [Chen 2018]
- N-[4-(1,3-dioxo-1H-benzo[de]isoquinolin-2(3H)-yl)butyl]-3-[(2-acetamido-beta-D-glucopyranosyl)thio]propanamide (26.9% inhibition at 0.1 mM); Ostrinia furnacalis [Chen 2018]
- N-[[1-[2-(1,3-dioxo-1H-benzo[de]isoquinolin-2(3H)-yl)ethyl]-1H-1,2,3-triazol-4-yl]methyl]-2-(2-acetamido-beta-D-glucopyranosylthio)acetamide (46.6% inhibition at 0.1 mM); Homo sapiens [Dong 2019]
- N-[[1-[2-(1,3-dioxo-1H-benzo[de]isoquinolin-2(3H)-yl)ethyl]-1H-1,2,3-triazol-4-yl]methyl]-2-(2-acetamido-beta-D-glucopyranosylthio)acetamide (81.4% inhibition at 0.1 mM); Ostrinia furnacalis [Dong 2019]
- N-acetyl-beta-D-galactosamine; Trichinella spiralis [Bruce 2006]
- N-acetyl-beta-D-galactosamine (competitive); Rhinella arenarum [Martinez 2000]

References:
[Sone 1978] Sone, Y.; Misaki, A. Purification and characterization of beta-D-mannosidase and beta-N-acetyl-D-hexosaminidase of Tremella fuciformis (1978), J. Biochem., 83, 1135-1144.
[Frohwein 1967] Frohwein, Y.Z.; Gatt, S. Isolation of beta-N-acetylhexosaminidase, beta-N-acetylglucosaminidase, and beta-N-acetylgalactosaminidase from calf brain (1967), Biochemistry, 6, 2775-2782.
[Ohtakara 1988] Ohtakara, A. Chitinase and beta-N-acetylhexosaminidase from Pycnoporus cinnabarinus (1988), Methods Enzymol., 161, 462-470.
[Mommsen 1980] Mommsen, T.P. Chitinase and beta-N-acetylglucosaminidase from the digestive fluid of the spider, Cupiennius salei (1980), Biochim. Biophys. Acta, 612, 361-372.
[Barber 1989] Barber, M.S.; Ride, J.P. Purification and properties of a wheat leaf N-acetyl-beta-D-hexosaminidase (1989), Plant Sci., 60, 163-172.
[Gers-Barlag 1988] Gers-Barlag, H.; Bartz, I.; Ruediger, H. beta-N-Acetylhexosaminidase from soybean (1988), Phytochemistry, 27, 3739-3741.
[DeGaspari 1988] DeGaspari, R.; Li, S.C.; Li, Y.T. A GM2-specific beta-hexosaminidase from the roe of striped mullet (Mugil cephalus) (1988), J. Biol. Chem., 263, 1325-1328.
[Harley 1987] Harley, S.M.; Beevers, L. Isozymes of beta-N-acetylhexosaminidase from pea seeds (Pisum sativum L.) (1987), Plant Physiol., 85, 1118-1122.
[Yamamoto 1986] Yamamoto, K.; Tsuji, Y.; Matsushita, S.; Kumagai, H.; Tochikura, T. Purification and properties of beta-N-acetylhexosaminidase from Mucor fragilis grown in bovine blood (1986), Appl. Environ. Microbiol., 51, 1019-1023.
[Poulton 1985] Poulton, J.E.; Thomas, M.A.; Ottwell, K.K.; McCormick, S.J. Partial purification and characterization of a beta-N-acetylhexosaminidase from black cherry (Prunus serotina Ehrh.) seeds (1985), Plant Sci., 42, 107-114.
[Yamamoto 1985] Yamamoto, K.; Lee, K.M.; Kumagai, H.; Tochikura, T. Purification and characterization of beta-N-acetylhexosaminidase from Penicillium oxalicum (1985), Agric. Biol. Chem., 49, 611-619.
[Uda 1983] Uda, Y.; Itoh, T. Purification and characterization of beta-N-acetylhexosaminidase from the ascidian, Halocynthia roretzi (1983), J. Biochem., 93, 847-855.
[Shigeta 1982] Shigeta, S.; Matsuda, A.; Oka, S. Purification and characterization of a beta-N-acetylhexosaminidase of sea-squirt (1982), J. Biochem., 92, 163-172.
[Ohtakara 1981] Ohtakara, A.; Yoshida, M.; Murakami, M.; Izumi, T. Purification and characterization of beta-N-acetylhexosaminidase from Pycnoporus cinnabarinus (1981), Agric. Biol. Chem., 45, 239-247.
[Farooqui 1980] Farooqui, A.A.; Srivastava, P.N. Isolation of beta-N-acetylhexosaminidase from rabbit semen and its role in fertilization (1980), Biochem. J., 191, 827-834.
[Potier 1979] Potier, M.; Teitelbaum, J.; Melancon, S.B.; Dallaire, L. Purification and some properties of liver and brain beta-N-acetyl-hexosaminidase S (1979), Biochim. Biophys. Acta, 566, 80-87.
[Eriquez 1979] Eriquez, L.A.; Pisano, M.A. Purification and characterization of an extracellular beta-N-acetylhexosaminidase from Paecilomyces persicinus (1979), J. Bacteriol., 137, 620-626.
[Mian 1979] Mian, N.; Herries, D.G.; Cowen, D.M.; Batte, E.A. The multiple forms and kinetic properties of the N-acetyl-beta-D-hexosaminidases from colonic tumours and mucosa of rats treated with 1,2-dimethylhydrazine (1979), Biochem. J., 177, 319-330.
[Calvo 1978] Calvo, P.; Reglero, A.; Cabezas, J.A. Purification and properties of beta-N-acetylhexosaminidase from the mollusc Helicella ericetorum Muller (1978), Biochem. J., 175, 743-750.
[Sarber 1978] Sarber, R.L.; Distler, J.J.; Jourdian, G.W. beta-N-Acetylhexosaminidase from bovine testes (1978), Methods Enzymol., 50, 520-523.
[Bouquelet 1978] Bouquelet, S.; Spik, G. Properties of four molecular forms of N-acetyl-beta-D-hexosaminidase isolated from germinating seeds of fenugreek (Trigonella foenum graecum) (1978), Eur. J. Biochem., 84, 551-559.
[Li 1970] Li, S.C.; Li, Y.T. Studies on the glycosidases of jack bean meal, III. Crystallisation and properties of beta-N-acetylhexosaminidase (1970), J. Biol. Chem., 245, 5153-5160.
[Del Pino 1999] Del Pino, F.B.; Brandelli, A.; Termignoni, C.; Gonzales, J.C.; Henriques, J.A.P.; Dewes, H. Purification and characterization of beta-N-acetylhexosaminidase from bovine tick Boophilus microplus (Ixodide) larvae (1999), Comp. Biochem. Physiol. B, 123, 193-200.
[Koga 1991] Koga, K.; Iwamoto, Y.; Sakamoto, H.; Hatano, K.; Sano, M.; Kato, I. Purification and characterization of beta-N-acetylhexosaminidase from Trichoderma harzianum (1991), Agric. Biol. Chem., 55, 2817-2823.
[Keyhani 1996] Keyhani, N.O.; Roseman, S. The chitin catabolic cascade in the marine bacterium Vibrio furnissii: Molecular cloning, isolation, and characterization of a periplasmic beta-N-acetylhexosaminidase (1996), J. Biol. Chem., 271, 33425-33432.
[Garcia-Alonso 1990] Garcia-Alonso, J.; Reglero, A.; Cabezas, J.A. Purification and properties of beta-N-acetylhexosaminidase A from pig brain (1990), Int. J. Biochem., 22, 645-651.
[Chang 1998] Chang, C.T.; Young, F.P.; Chang, M.H.; Sung, H.Y. Purification and properties of beta-N-acetylhexosaminidase from cabbage (1998), Biochem. Mol. Biol. Int., 45, 371-380.
[Geimba 1998] Geimba, M.P.; Riffel, A.; Brandelli, A. Purification and characterization of beta-N-acetylhexosaminidase from the phytopathogenic fungus Bipolaris sorokiniana (1998), J. Appl. Microbiol., 85, 708-714.
[Sakai 1993] Sakai, T.; Nakanishi, Y.; Kato, I. Purification and characterization of beta-N-acetyl-D-hexosaminidase from the mid-gut gland of scallop (Patinopecten yessoensis) (1993), Biosci. Biotechnol. Biochem., 57, 965-968.
[Sakai 1994] Sakai, K.; Narihara, M.; Kasama, Y.; Wakayama, M.; Moriguchi, M. Purification and characterization of thermostable beta-N-acetylhexosaminidase of Bacillus stearothermophilus CH-4 isolated from chitin-containing compost (1994), Appl. Environ. Microbiol., 60, 2911-2915.
[Koga 1996] Koga, D.; Hoshika, H.; Matsushita, M.; Tanaka, A.; Ide, A.; Kono, M. Purification and characterization of beta-N-acetylhexosaminidase from the liver of a prawn, Penaeus japonicus (1996), Biosci. Biotechnol. Biochem., 60, 194-199.
[Den Tandt 1991] Den Tandt, W.R.; Scharpe, S. Characteristics of hexosaminidase A in homogenates of white blood cells using methylumbelliferyl-N-acetyl-beta-D-glucosaminide-6-sulphate as substrate (1991), Clin. Chim. Acta, 199, 231-236.
[Iwamoto 1987] Iwamoto, T.; Okiura, T.; Sasaki, T.; Inaoka, M. Kinds of glycosidase and properties of beta-N-acetylglucosaminidase bound to mycelia of Streptomyces sp. (1987), J. Ferment. Technol., 65, 593-596.
[Koga 1987] Koga, D.; Shimazaki, C.; Yamamoto, K.; Inoue, K.; Kimura, S.; Ide, A. beta-N-Acetyl-D-glucosaminidases from integument of the silkworm, Bombyx mori: Comparative biochemistry with the pupal alimentary canal enzyme (1987), Agric. Biol. Chem., 51, 1679-1681.
[Koga 1986] Koga, D.; Nakashima, M.; Matsukara, T.; Kimura, S.; Ide, A. Purification and properties of beta-N-acetyl-D-glucosaminidase from alimentary canal of the silkworm, Bombyx mori (1986), Agric. Biol. Chem., 50, 2357-2368.
[Cohen 1986] Cohen, R.J. beta-N-Acetylglucosaminidase from Phycomyces blakesleeanus (1986), Plant Sci., 43, 93-101.
[Bedi 1984] Bedi, G.S.; Shah, R.H.; Bahl, O.P. Studies on Turbatrix aceti beta-N-acetylglucosaminidase. 1.Purification and physicochemical characterization (1984), Arch. Biochem. Biophys., 233, 237-250.
[Jones 1980] Jones, C.S.; Kosman, D.J. Purification, properties, kinetics, and mechanism of beta-N-acetylglucosaminidase from Aspergillus niger (1980), J. Biol. Chem., 255, 11861-11869.
[Khar 1977] Khar, A.; Anand, S.R. Studies on the glycosidases of semen. Purification and properties of beta-N-acetylglucosaminidase from bull sperm (1977), Biochim. Biophys. Acta, 483, 141-151.
[Dimond 1974] Dimond, R.L.; Loomis, W.F. Vegetative isozyme of N-acetylglucosaminidase in Dictyostelium discoideum (1974), J. Biol. Chem., 249, 5628-5632.
[Verpoorte 1974] Verpoorte, J.A. Isolation and characterization of the major beta-N-acetyl-D-glucosaminidase from human plasma (1974), Biochemistry, 13, 793-799.
[Berkeley 1973] Berkeley, R.C.W.; Brewer, S.J.; Ortiz, J.M.; Gillespie, J.B. An exo-beta-N-acetylglucosaminidase from Bacillus subtilis B. Characterization (1973), Biochim. Biophys. Acta, 309, 157-168.
[Ortiz 1972] Ortiz, J.M.; Gillespie, J.B.; Berkeley, R.C.W. An exo-beta-N-acetylglucosaminidase from Bacillus subtilis B. Extraction and purification (1972), Biochim. Biophys. Acta, 289, 174-186.
[Verpoorte 1972] Verpoorte, J.A. Purification of two beta-N-acetyl-D-glucosaminidases from beef spleen (1972), J. Biol. Chem., 247, 4787-4793.
[Lisboa De Marco 2004] Lisboa De Marco, J.; Valadares-Inglis, M.C.; Felix, C.R. Purification and characterization of an N-acetylglucosaminidase produced by a Trichoderma harzianum strain which controls Crinipellis perniciosa (2004), Appl. Microbiol. Biotechnol., 64, 70-75.
[Taylor 2002] Taylor, G.; Jabaji-Hare, S.; Charest, P.M.; Khan, W. Purification and characterization of an extracellular exochitinase, beta-N-acetylhexosaminidase, from the fungal mycoparasite Stachybotrys elegans (2002), Can. J. Microbiol., 48, 311-319.
[Sanon 2001] Sanon, A.; Lawrence, F.; Bories, C.; Loiseau, P.M. Purification of N-acetyl-beta-D-hexosaminidase from Trichomonas vaginalis (2001), Exp. Parasitol., 97, 169-172.
[Jin 2002] Jin, Y.L.; Jo, Y.Y.; Kim, K.Y.; Shim, J.H.; Kim, Y.W.; Park, R.D. Purification and characterization of beta-N-acetylhexosaminidase from rice seeds (2002), J. Biochem. Mol. Biol., 35, 313-319.
[Mark 2003] Mark, B.L.; Mahuran, D.J.; Cherney, M.M.; Zhao, D.; Knapp, S.; James, M.N. Crystal structure of human beta-hexosaminidase B: understanding the molecular basis of Sandhoff and Tay-Sachs disease (2003), J. Mol. Biol., 327, 1093-1109.
[Oikawa 2003] Oikawa, A.; Itoh, E.; Ishihara, A.; Iwamura, H. Purification and characterization of beta-N-acetylhexosaminidase from maize seedlings (2003), J. Plant Physiol., 160, 991-999.
[Martinez 2000] Martinez, M.L.; Martelotto, L.; Cabada, M.O. Purification and biological characterization of N-acetyl-beta-D-glucosaminidase from Bufo arenarum spermatozoa (2000), Mol. Reprod. Dev., 57, 194-203.
[Jagadeesh 2002] Jagadeesh, B.H.; Prabha, T.N. beta-Hexosaminidase, an enzyme from ripening bell capsicum (Capsicum annuum var variata) (2002), Phytochemistry, 61, 295-300.
[Sanon 2005] Sanon, A.; Tournaire-Arellano, C.; El Hage, S.Y.; Bories, C.; Caujolle, R.; Loiseau, P.M. N-acetyl-beta-D-hexosaminidase from Trichomonas vaginalis: substrate specificity and activity of inhibitors (2005), Biomed. Pharmacother., 59, 245-248.
[Bruce 2006] Bruce, A.F.; Gounaris, K. Characterisation of a secreted N-acetyl-beta-hexosaminidase from Trichinella spiralis (2006), Mol. Biochem. Parasitol., 145, 84-93.
[Lien 2007] Lien, T.S.; Yu, S.T.; Wu, S.T.; Too, J.R. Induction and purification of a thermophilic chitinase produced by Aeromonas sp. DYU-Too7 using glucosamine (2007), Biotechnol. Bioprocess Eng., 12, 610-617.
[Tropak 2007a] Tropak, M.B.; Blanchard, J.E.; Withers, S.G.; Brown, E.D.; Mahuran, D. High-throughput screening for human lysosomal beta-N-acetyl hexosaminidase inhibitors acting as pharmacological chaperones (2007), Chem. Biol., 14, 153-164.
[Tropak 2007b] Tropak, M.B.; Mahuran, D. Lending a helping hand, screening chemical libraries for compounds that enhance beta-hexosaminidase A activity in GM2 gangliosidosis cells (2007), FEBS J., 274, 4951-4961.
[Jacobson 2007] Jacobson, R.L.; Studentsky, L.; Schlein, Y. Glycolytic and chitinolytic activities of Phlebotomus papatasi (Diptera: Psychodidae) from diverse ecological habitats (2007), Folia Parasitol., 54, 301-309.
[Jagadeesh 2006] Jagadeesh, B.H.; Prabha, T.N.; Srinivasan, K. Multiple forms of beta-hexosaminidase in ripening tomato (Lycopersicum esculentum L.) (2006), Indian J. Plant Physiol., 11, 13-19.
[Rattanakit 2007] Rattanakit, N.; Yano, S.; Plikomol, A.; Wakayama, M.; Tachiki, T. Purification of Aspergillus sp. S1-13 chitinases and their role in saccharification of chitin in mash of solid-state culture with shellfish waste (2007), J. Biosci. Bioeng., 103, 535-541.
[Scaffidi 2007] Scaffidi, A.; Stubbs, K.A.; Dennis, R.J.; Taylor, E.J.; Davies, G.J.; Vocadlo, D.J.; Stick, R.V. A 1-acetamido derivative of 6-epi-valienamine: an inhibitor of a diverse group of beta-N-acetylglucosaminidases (2007), Org. Biomol. Chem., 5, 3013-3019.
[Souza 2008] Souza, D.S.; Grossi-de-Sa, M.F.; Silva, L.P.; Franco, O.L.; Gomes-Junior, J.E.; Oliveira, G.R.; Rocha, T.L.; Magalhaes, C.P.; Marra, B.M.; Grossi-de-Sa, M.; Romano, E.; de Sa, C.M.; Kombrink, E.; Jimenez, A.V.; Abreu, L.R. Identification of a novel beta-N-acetylhexosaminidase (Pcb-NAHA1) from marine Zoanthid Palythoa caribaeorum (Cnidaria, Anthozoa, Zoanthidea) (2008), Protein Expr. Purif., 58, 61-69.
[Hogenkamp 2008] Hogenkamp, D.G.; Arakane, Y.; Kramer, K.J.; Muthukrishnan, S.; Beeman, R.W. Characterization and expression of the beta-N-acetylhexosaminidase gene family of Tribolium castaneum (2008), Insect Biochem. Mol. Biol., 38, 478-489.
[Macauley 2005] Macauley, M.S.; Whitworth, G.E.; Debowski, A.W.; Chin, D.; Vocadlo, D.J. O-GlcNAcase uses substrate-assisted catalysis: kinetic analysis and development of highly selective mechanism-inspired inhibitors (2005), J. Biol. Chem., 280, 25313-25322.
[Li 2009] Li, H.; Marcelo, F.; Bello, C.; Vogel, P.; Butters, T.D.; Rauter, A.P.; Zhang, Y.; Sollogoub, M.; Bleriot, Y. Design and synthesis of acetamido tri- and tetra-hydroxyazepanes: potent and selective beta-N-acetylhexosaminidase inhibitors (2009), Bioorg. Med. Chem., 17, 5598-5604.
[Ho 2010] Ho, C.W.; Popat, S.D.; Liu, T.W.; Tsai, K.C.; Ho, M.J.; Chen, W.H.; Yang, A.S.; Lin, C.H. Development of GlcNAc-inspired iminocyclitiols as potent and selective N-acetyl-beta-hexosaminidase inhibitors (2010), Chem. Biol., 5, 489-497.
[Xie 2009a] Xie, J.; Chen, C.; Yan, Y.; Zhang, J.; Lin, J.; Wang, Q.; Zhou, H.; Chen, Q. Inactivation kinetics of beta-N-acetyl-D-glucosaminidase from green crab (Scylla serrata) in dioxane solution (2009), J. Biomol. Struct. Dyn., 26, 509-515.
[Sumida 2009] Sumida, T.; Ishii, R.; Yanagisawa, T.; Yokoyama, S.; Ito, M. Molecular cloning and crystal structural analysis of a novel beta-N-acetylhexosaminidase from Paenibacillus sp. TS12 capable of degrading glycosphingolipids (2009), J. Mol. Biol., 392, 87-99.
[Gomes Junior 2010] Gomes Junior, J.E.; Souza, D.S.; Nascimento, R.M.; Lima, A.L.; Melo, J.A.; Rocha, T.L.; Miller, R.N.; Franco, O.L.; Grossi-de-Sa, M.F.; Abreu, L.R. Purification and characterization of a liver-derived beta-N-acetylhexosaminidase from marine mammal Sotalia fluviatilis (2010), Protein J., 29, 188-194.
[Chen 2011] Chen, L.; Chung, Y.; Chang, Y.; Chang, C. Characterisation of a ?-N-acetylhexosaminidase from a commercial papaya latex preparation (2011), Food Chem., 124, 1404-1410.
[Nguyen 2012] Nguyen, H.A.; Nguyen, T.H.; K?en, V.; Eijsink, V.G.; Haltrich, D.; Peterbauer, C.K. Heterologous expression and characterization of an N-acetyl-beta-D-hexosaminidase from Lactococcus lactis ssp. lactis IL1403 (2012), J. Agric. Food Chem., 60, 3275-3281.
[Bojarova 2019] Bojarova, P.; Kulik, N.; Slamova, K.; Hubalek, M.; Kotik, M.; Cvacka, J.; Pelantova, H.; Kren, V. Selective beta-N-acetylhexosaminidase from Aspergillus versicolor-a tool for producing bioactive carbohydrates (2019), Appl. Microbiol. Biotechnol., 103, 1737-1753 .
[Alteen 2016] Alteen, M.G.; Oehler, V.; Nemcovicova, I.; Wilson, I.B.; Vocadlo, D.J.; Gloster, T.M. Mechanism of human nucleocytoplasmic hexosaminidase D (2016), Biochemistry, 55, 2735-2747 .
[Chen 2018] Chen, W.; Shen, S.; Dong, L.; Zhang, J.; Yang, Q. Selective inhibition of beta-N-acetylhexosaminidases by thioglycosyl-naphthalimide hybrid molecules (2018), Bioorg. Med. Chem., 26, 394-400 .
[Dong 2019] Dong, L.; Shen, S.; Chen, W.; Lu, H.; Xu, D.; Jin, S.; Yang, Q.; Zhang, J. Glycosyl triazoles as novel insect beta-N-acetylhexosaminidase OfHex1 inhibitors Design, synthesis, molecular docking and MD simulations (2019), Bioorg. Med. Chem., 27, 2315-2322 .
[Wang 2018] Wang, M.; Zhang, X.Y.; Guo, R.R.; Cai, Z.P.; Hu, X.C.; Chen, H.; Wei, S.; Voglmeir, J.; Liu, L. Cloning, purification and biochemical characterization of two beta-N-acetylhexosaminidases from the mucin-degrading gut bacterium Akkermansia muciniphila (2018), Carbohydr. Res., 457, 1-7 .
[Sun 2018] Sun, Y.; Zhang, J.; Xiang, J. Molecular characterization and function of beta-N-acetylglucosaminidase from ridgetail white prawn Exopalaemon carinicauda (2018), Gene, 648, 12-20 .
[Zhang 2017] Zhang, Y.; Ji, J.; Zhao, X.; Jin, R.; Li, J.; Wan, H. Expression, purification and enzymatic properties of a beta-N-acetylhexosaminidase from brown planthopper, Nilaparvata lugens (2017), J. Asia Pac. Entomol., 20, 1340-1343 .
[Lv 2019] Lv, C.; Gu, T.; Xu, K.; Gu, J.; Li, L.; Liu, X.; Zhang, A.; Gao, S.; Li, W.; Zhao, G. Biochemical characterization of a beta-N-acetylhexosaminidase from Streptomyces alfalfae and its application in the production of N-acetyl-D-glucosamine (2019), J. Biosci. Bioeng., 128, 135-141 .
[Shen 2018] Shen, S.; Chen, W.; Dong, L.; Yang, Q.; Lu, H.; Zhang, J. Design and synthesis of naphthalimide group-bearing thioglycosides as novel beta-N-acetylhexosaminidases inhibitors (2018), J. Enzyme Inhib. Med. Chem., 33, 445-452 .